Pycard (MGI:MGI:1931465)
GO-CAM causal activity model. Organism: Mus musculus.

Annotated activities:
- Pycard has identical protein binding; input Pycard [PMID 24407287]
- Pycard acts causally upstream of or within inflammatory response [PMID 15190255]
- Pycard acts causally upstream of or within regulation of inflammatory response [PMID 22002608]
- Pycard acts causally upstream of or within regulation of apoptotic process [PMID 15190255]
- Pycard acts causally upstream of or within interleukin-1 beta production [PMID 19158679]
- Pycard acts causally upstream of or within defense response to Gram-positive bacterium (occurs in lung) [PMID 30248149]
- Pycard acts causally upstream of or within obsolete regulation of cysteine-type endopeptidase activity [PMID 15190255]
- Pycard acts causally upstream of or within obsolete positive regulation of cysteine-type endopeptidase activity [PMID 17008311]
- Pycard acts causally upstream of or within apoptotic process [PMID 11139337]
- Pycard acts causally upstream of or within response to bacterium (occurs in myelinating glial cell) [PMID 24581500]
- Pycard acts causally upstream of or within positive regulation of interleukin-1 beta production [PMID 22002608, PMID 23997220]
- Pycard acts causally upstream of or within regulation of autophagy [PMID 24581500]
- Pycard has peptidase activator activity involved in apoptotic process [PMID 11139337]
- Pycard has protein binding; input Aim2 [PMID 19158679]
- Pycard has protein binding; input Casp1 [PMID 15190255]
Other statements:
- Pycard (located in cytoplasm) [PMID 19158679]
- Pycard (located in cytosol) [PMID 11139337]
- Pycard (located in extracellular region) [PMID 15190255]
- Pycard (part of canonical inflammasome complex (located in macrophage (part of lung))) [PMID 30248149]